# mmu-miR-17-5p (part 1 of 3)

Organism: Mus musculus
Source: DIANA-TarBase

Targets supported by HITS-CLIP (5619):
0610030E20Rik, 1110002E22Rik, 1110059E24Rik, 1110059G10Rik, 1600012H06Rik, 1600014C10Rik, 1700010I14Rik, 1700025G04Rik, 1700066M21Rik, 1700123O20Rik, 1810030O07Rik, 2310022A10Rik, 2310057M21Rik, 2410004B18Rik, 2510002D24Rik, 2510039O18Rik, 2610008E11Rik, 2900026A02Rik, 3110001I22Rik, 3425401B19Rik, 4833420G17Rik, 4921524J17Rik, 4930453N24Rik, 4930503L19Rik, 4930523C07Rik,
5031439G07Rik, 5730409E04Rik, 5730455P16Rik, 6430548M08Rik, 9930012K11Rik, 9930111J21Rik1, A130010J15Rik, A430005L14Rik, A930004D18Rik, Aagab, Aars2, Aasdh, Aasdhppt, Aass, Aatf, Abat, Abca1, Abca2, Abca5, Abca6, Abcb10, Abcb11, Abcb1b, Abcb4, Abcb6,
Abcb7, Abcb8, Abcc1, Abcc2, Abcc3, Abcc4, Abcc5, Abcc8, Abcd1, Abcd2, Abcg1, Abcg2, Abcg3, Abhd10, Abhd13, Abhd14b, Abhd17c, Abhd18, Abhd2, Abhd3, Abi3, Abitram, Abl2, Ablim3, Abr,
Abraxas1, Abraxas2, Abtb2, Acaa1a, Acaca, Acacb, Acad11, Acad8, Acadm, Acadsb, Acap2, Acap3, Acbd3, Acbd7, Ace, Acer2, Acer3, Ackr3, Ackr5, Acmsd, Acot2, Acot8, Acox2, Acox3, Acp2,
Acsf2, Acsl1, Acsl3, Acsl4, Acsl5, Acsl6, Acsm1, Acsm3, Acsm5, Acss1, Acta1, Actn2, Actn3, Actr10, Actr6, Actr8, Acvr1, Acvr2a, Acyp2, Adam15, Adam17, Adam19, Adam1a, Adam22, Adam23,
Adam8, Adamts16, Adamts2, Adamts4, Adamts5, Adamts6, Adamts7, Adamts9, Adamtsl3, Adap2, Adarb1, Adck1, Adck2, Adck5, Adcy1, Adcy3, Adcy5, Adcy7, Adcy8, Adcy9, Add3, Adgra3, Adgrb3, Adgre1, Adgre5,
Adgrf5, Adgrg1, Adgrg6, Adgrl1, Adh1, Adhfe1, Adk, Adm, Adnp, Adnp2, Adora2b, Adprhl1, Adprm, Adsl, Adss1, Aebp2, Afap1, Afap1l2, Afdn, Aff1, Aff3, Afg2a, Afg3l1, Afg3l2, Afmid,
Aftph, Agap1, Agap2, Agbl5, Agfg2, Aggf1, Agl, Ago3, Ago4, Agpat3, Agpat5, Agt, Agtrap, Agxt2, Ahctf1, Ahcyl2, Ahdc1, Ahr, Ahsa2, AI182371, AI464131, AI467606, AI987944, Aida, Aif1l,
Aifm2, Aig1, Aim2, Ak4, Akap1, Akap10, Akap11, Akap13, Akap17b, Akap6, Akap8, Akap9, Akirin1, Akirin2, Akna, Akr1c12, Akr1c14, Akr1c18, Akr1c19, Akr1c20, Akr1c6, Akr1d1, Akt2, Akt3, Aktip,
Alas1, Alcam, Aldh16a1, Aldh1a7, Aldh1b1, Aldh1l1, Aldh3a2, Aldh4a1, Aldh5a1, Aldh8a1, Aldob, Alg11, Alg13, Alg14, Alg2, Alg5, Alg8, Alg9, Alkbh1, Alkbh8, Alox12b, Alox5, Alox5ap, Alpk2, Alpk3,
Als2, Alyref2, Amacr, Ambra1, Amd1, Amer1, Amigo2, Ammecr1, Ammecr1l, Ampd3, Amy1, Amz2, Anapc10, Anapc11, Anapc13, Anapc7, Angel2, Angpt1, Angptl3, Angptl4, Ank1, Ank2, Ank3, Ankib1, Ankle2,
Ankmy2, Ankra2, Ankrd10, Ankrd12, Ankrd23, Ankrd27, Ankrd28, Ankrd40, Ankrd44, Ankrd46, Ankrd49, Ankrd52, Ankrd6, Ankrd63, Ankrd9, Anks1, Anks4b, Ankzf1, Ano8, Antxr1, Antxr2, Anxa11, Anxa8, Aopep, Aox1,
Aox3, Ap1ar, Ap1g1, Ap1s2, Ap1s3, Ap3m1, Ap3s2, Ap4b1, Ap4e1, Ap4m1, Ap4s1, Ap5b1, Ap5m1, Ap5s1, Ap5z1, Apaf1, Apba1, Apbb2, Apbb3, Apc, Apc2, Apeh, Apex2, Aph1b, Aph1c,
Apoa1, Apoa4, Apoa5, Apob, Apobec3, Apoc2l, Apoe, Apoh, Apold1, Apom, Apon, Apool, Appbp2, Appl1, Aptx, Aqp1, Aqp11, Aqp4, Aqp9, Ar, Arap1, Arap2, Arb2a, Arel1, Arfgef2,
Arfip2, Arglu1, Arhgap12, Arhgap15, Arhgap17, Arhgap18, Arhgap19, Arhgap20, Arhgap21, Arhgap22, Arhgap24, Arhgap25, Arhgap26, Arhgap28, Arhgap30, Arhgap31, Arhgap32, Arhgap35, Arhgap42, Arhgap45, Arhgap5, Arhgap9, Arhgdib, Arhgef1, Arhgef10,
Arhgef10l, Arhgef11, Arhgef12, Arhgef17, Arhgef18, Arhgef3, Arhgef37, Arhgef5, Arhgef6, Arhgef7, Arhgef9, Arid1a, Arid1b, Arid4a, Arid5b, Arih1, Ark2c, Ark2n, Arl14ep, Arl15, Arl4a, Arl4c, Arl5b, Arl6ip6, Armc1,
Armc8, Armcx1, Armh3, Arrb1, Arrdc2, Arrdc3, Art1, Art3, Arv1, Arvcf, Asah2, Asap2, Asb11, Asb14, Asb15, Asb2, Asb3, Asb5, Asb8, Ascc2, Ascc3, Asf1a, Asf1b, Asgr2, Ash1l,
Aspdh, Asph, Aspm, Aspscr1, Aste1, Astn1, Astn2, Asxl1, Asxl2, Atad1, Atad3a, Atad5, Ate1, Atf2, Atf6, Atf7, Atf7ip, Atg12, Atg13, Atg14, Atg3, Atg4b, Atg4c, Atg4d, Atg5,
Atg9a, Atl2, Atm, Atosa, Atosb, Atp10a, Atp10d, Atp11a, Atp11b, Atp1a2, Atp1a3, Atp1b1, Atp1b2, Atp2a1, Atp2b1, Atp2b2, Atp2b4, Atp2c1, Atp5mc1, Atp5mk, Atp5pb, Atp6v0a1, Atp6v0a2, Atp6v0e, Atp6v1c1,
Atp6v1d, Atp6v1h, Atp7a, Atp8a1, Atp8a2, Atp8b4, Atp9b, Atpaf1, Atr, Atraid, Atrip, Atrn, Atrnl1, Atrx, Atxn1, Atxn2, Atxn3, Atxn7, Atxn7l1, Atxn7l2, AU021092, AU022252, AU040320, Auh, Aunip,
Auts2, Aven, AW209491, AW549877, Azi2, B3galnt2, B3gnt2, B4galnt1, B4galt5, B4galt6, B4galt7, B9d1, B9d2, Babam2, Bacc1, Bace1, Bach1, Bach2, Bag2, Bag4, Bahcc1, Bahd1, Baiap2l1, Bambi, Bard1,
Batf3, Baz2b, Bbc3, Bbip1, Bbln, Bbs12, Bbs7, Bbx, BC004004, BC005561, BC034090, BC037034, BC052040, BC055324, Bcar3, Bcat1, Bche, Bckdha, Bckdk, Bcl11a, Bcl11b, Bcl2, Bcl2a1b, Bcl2l1, Bcl2l13,
Bcl2l2, Bcl6, Bcl7a, Bcl7b, Bcl9, Bclaf3, Bcor, Bcorl1, Bcs1l, Bdh1, Bdnf, Bdp1, Becn1, Bend5, Best3, Bet1, Bfar, Bhlhb9, Bhlhe40, Bhlhe41, Bhmt2, Bicc1, Bicd2, Bicral, Birc2,
Birc3, Bivm, Bkgd, Blcap, Blm, Blnk, Bloc1s5, Bloc1s6, Bltp1, Bltp3b, Bmf, Bmi1, Bnc2, Bod1l, Borcs7, Bphl, Bpnt2, Braf, Brap, Brca1, Brcc3, Brd10, Brd9, Brdt, Brf1,
Bri3bp, Brinp3, Brip1, Brpf1, Brpf3, Brwd1, Brwd3, Bscl2, Bsdc1, Btbd10, Btbd6, Btbd7, Btbd8, Btg1, Btg2, Btg3, Btla, Btnl9, Btrc, Bub1, Bzw2, C1galt1, C1qa, C1qc, C1ql3,
C1qtnf3, C2cd2, C2cd5, C3, C4b, C4bp, C5ar2, C87436, C8a, C9, C9orf72, Ca13, Ca3, Ca4, Ca5a, Ca5b, Cab39, Cab39l, Cabin1, Cables2, Cacna1a, Cacna1b, Cacna1c, Cacna1d, Cacna1e,
Cacna1g, Cacna1s, Cacna2d1, Cacnb2, Cacnb4, Cacng1, Cacng4, Cacul1, Cad, Cadm1, Cadm2, Cadm4, Cadps, Calcrl, Caln1, Calr3, Camk1d, Camk2a, Camk2d, Camk2n1, Camk4, Camkv, Caml, Camsap1, Camsap2,
Camta1, Cand2, Cap2, Capn15, Capn7, Capza1, Carmil2, Carns1, Casc3, Casd1, Cask, Caskin2, Casp1, Casp12, Casp6, Casp8, Casp8ap2, Casq1, Casq2, Castor2, Casz1, Cav2, Cavin4, Cbfa2t2, Cbl,
Cblb, Cbll1, Cbr4, Cbs, Cbx2, Cbx4, Cbx7, Cbx8, Ccar2, Ccdc117, Ccdc126, Ccdc127, Ccdc141, Ccdc146, Ccdc167, Ccdc174, Ccdc18, Ccdc180, Ccdc186, Ccdc25, Ccdc34, Ccdc47, Ccdc6, Ccdc71l, Ccdc85c,
Ccdc86, Ccdc88a, Ccdc88c, Ccdc93, Ccdc97, Ccdc9b, Ccl3, Ccl4, Ccn2, Ccn4, Ccnc, Ccnd2, Ccne1, Ccne2, Ccng2, Ccnh, Ccnj, Ccnk, Ccnl1, Ccnt1, Ccnt2, Ccny, Ccp110, Ccpg1, Ccr4,
Ccr5, Ccr7, Ccsap, Ccser2, Cd14, Cd151, Cd163, Cd180, Cd2, Cd200, Cd200r1, Cd22, Cd247, Cd274, Cd28, Cd2ap, Cd2bp2, Cd300lb, Cd302, Cd36, Cd37, Cd38, Cd3e, Cd3g, Cd4,
Cd53, Cd6, Cd69, Cd72, Cd74, Cd79b, Cd80, Cd84, Cdadc1, Cdc14a, Cdc14b, Cdc25a, Cdc27, Cdc34b, Cdc37l1, Cdc40, Cdc42bpa, Cdc42ep4, Cdc7, Cdc73, Cdca2, Cdca7l, Cdca8, Cdh13, Cdh5,
Cdh8, Cdip1, Cdk12, Cdk14, Cdk17, Cdk18, Cdk19, Cdk5r1, Cdk6, Cdk8, Cdkal1, Cdkl4, Cdkn2aip, Cdr2, Cds2, Cebpd, Cebpz, Cecr2, Celf1, Celf2, Celsr1, Celsr2, Cemip2, Cenpa, Cenpc1,
Cenpe, Cenpf, Cenph, Cenpi, Cenpt, Cenpw, Cenpx, Cep104, Cep120, Cep128, Cep162, Cep170, Cep170b, Cep192, Cep290, Cep350, Cep41, Cep43, Cep44, Cep55, Cep57, Cep68, Cep70, Cep76, Cep83,
Cep85, Cep85l, Cep97, Cercam, Cerk, Cers4, Cert1, Ces1c, Ces1d, Ces1f, Ces2a, Cfap36, Cfap97, Cfi, Cfl2, Cflar, Cgas, Cgrrf1, Chac2, Champ1, Chchd10, Chchd4, Chd6, Chd7, Chd8,
Chd9, Chek1, Chek2, Chfr, Chic2, Chka, Chkb, Chl1, Chlsn, Chm, Chml, Chmp1b, Chmp1b2, Chordc1, Chpf, Chpt1, Chrac1, Chrm2, Chrm4, Chrna1, Chrnb1, Chrnb2, Chrnd, Chst1, Chst13,
Chst14, Chst15, Chst2, Chst3, Chsy1, Chtf18, Chuk, Ciao1, Ciart, Cib1, Cideb, Cinp, Cip2a, Cipc, Cisd1, Cisd2, Cish, Ciz1, Clasp1, Clasp2, Clasrp, Clcc1, Clcf1, Clcn3, Clcn4,
Clcn5, Clcn6, Cldn1, Cldn11, Cldn12, Cldn4, Clec14a, Clec4d, Clic5, Clint1, Clip1, Clip4, Clk1, Clk2, Clk3, Clk4, Clmn, Clmp, Cln3, Cln8, Clns1a, Clock, Clp1, Clpb, Clpx,
Clspn, Cltb, Cluh, Clvs1, Clybl, Cmah, Cmas, Cmc2, Cmklr1, Cmpk1, Cmtm4, Cmtm6, Cmtm8, Cmtr1, Cmya5, Cnih4, Cnksr1, Cnksr2, Cnnm3, Cnnm4, Cnot4, Cnot6l, Cnot7, Cnp, Cnppd1,
Cnr1, Cnst, Cntln, Cntnap1, Cntnap5a, Cntrl, Coa4, Coa5, Coa7, Coasy, Cobll1, Cog1, Cog3, Cog5, Cog6, Cog7, Cog8, Col17a1, Colec10, Commd10, Cop1, Coprs, Cops7b, Coq10a, Coq10b,
Coq2, Coq3, Coq4, Coq5, Coq6, Coq7, Coq8a, Corin, Coro1a, Coro2b, Coro6, Cox10, Cox14, Cox15, Cox18, Cp, Cpap, Cpd, Cpeb1, Cpeb2, Cpeb3, Cpeb4, Cped1, Cplane1, Cplx2,
Cpm, Cpn1, Cpn2, Cpne1, Cpne3, Cpne6, Cpne8, Cpox, Cpped1, Cpq, Cps1, Cpsf2, Cpsf4, Cpsf4l, Cpsf6, Cpt1b, Cpt2, Cpxm2, Cr1l, Crabp2, Cracd, Cracr2a, Cramp1, Crat, Crbn,
Creb1, Creb3, Creb3l2, Creb5, Crebbp, Crebl2, Crebrf, Crebzf, Creg1, Crem, Crip2, Crispld1, Crlf3, Crnkl1, Crot, Crp, Cry2, Crybg1, Crybg2, Crybg3, Cryl1, Cryzl1, Csf1r, Csf2rb, Csf2rb2,
Csf3r, Csgalnact1, Csnk1g1, Csnk1g3, Csnk2a1, Csnk2a2, Cspg4, Cspp1, Csrnp1, Csrp3, Cst6, Cstf1, Cstf2, Cstf2t, Ctc1, Ctdspl, Ctdspl2, Cth, Ctif, Ctla4, Ctnnal1, Ctnnbl1, Ctnnd1, Ctns, Ctr9,
Ctsc, Ctsh, Ctso, Ctss, Cttnbp2nl, Cul2, Cul5, Cuta, Cutc, Cux1, Cwc22, Cwc25, Cwf19l2, Cx3cr1, Cxadr, Cxcl1, Cxcl16, Cxcr4, Cxxc5, Cyb561a3, Cyb561d1, Cybb, Cybc1, Cyfip1, Cyfip2,
Cyld, Cyp1a2, Cyp20a1, Cyp26b1, Cyp27a1, Cyp2a5, Cyp2c23, Cyp2c50, Cyp2c68, Cyp2c70, Cyp2d10, Cyp2d22, Cyp2d26, Cyp2d9, Cyp2e1, Cyp2f2, Cyp2j5, Cyp2r1, Cyp39a1, Cyp3a11, Cyp3a13, Cyp4a14, Cyp4b1, Cyp4f14, Cyp8b1,
Cyria, Cyrib, Cyth1, Cyth2, Cyth4, Cytip, Cyyr1, Czib, D16Ertd472e, D430041D05Rik, D5Ertd579e, D630039A03Rik, Daam1, Dab2ip, Dad1, Dagla, Daglb, Dalrd3, Dand5, Dap3, Dapk1, Dapk2, Dapp1, Dbp, Dbr1,
Dbt, Dcaf1, Dcaf11, Dcaf12l1, Dcaf13, Dcaf15, Dcaf17, Dcaf5, Dcaf6, Dcbld1, Dck, Dclk1, Dclk2, Dclre1c, Dcp1b, Dcp2, Dcph1, Dctd, Dctn5, Dcun1d1, Dcun1d2, Dcun1d3, Dcun1d4, Ddc, Ddhd1,
Ddi2, Ddx10, Ddx20, Ddx39a, Ddx3y, Ddx43, Ddx46, Ddx54, Ddx60, Decr1, Decr2, Dedd, Dedd2, Def6, Def8, Dele1, Dennd10, Dennd1a, Dennd1c, Dennd2b, Dennd2c, Dennd2d, Dennd4a, Dennd4b, Dennd4c,
Dennd5b, Dennd6a, Depdc5, Deptor, Dera, Derl2, Derpc, Des, Det1, Dffa, Dgat2, Dgcr2, Dgcr8, Dgka, Dgkb, Dgkd, Dgke, Dgkg, Dgkh, Dgkq, Dgkz, Dglucy, Dguok, Dhrs11, Dhrs3,
Dhrs7, Dhrs7c, Dhrs7l, Dhx29, Dhx30, Dhx32, Dhx33, Dhx34, Dhx35, Dhx36, Dhx37, Dhx57, Dhx8, Diablo, Diaph1, Diaph2, Diaph3, Dicer1, Dido1, Dio1, Dip2a, Dip2c, Dipk1a, Dipk2a, Dis3l,
Dis3l2, Dkc1, Dlat, Dlc1, Dlg1, Dlg3, Dlg5, Dlgap4, Dll4, Dlx3, Dmd, Dmgdh, Dmpk, Dmrta2, Dmtf1, Dmtn, Dmwd, Dnaaf5, Dnaaf9, Dnaja1, Dnaja4, Dnajb14, Dnajb2, Dnajb4, Dnajb5,
Dnajb9, Dnajc1, Dnajc11, Dnajc16, Dnajc18, Dnajc21, Dnajc24, Dnajc28, Dnajc3, Dnajc30, Dnajc5, Dnajc6, Dnal1, Dnase1l3, Dnhd1, Dnm3, Dnmbp, Dnmt3a, Doc2g, Dock10, Dock11, Dock2, Dock3, Dock4, Dock5,
Dock6, Dock8, Dock9, Dolpp1, Dop1a, Dpagt1, Dpf3, Dph1, Dph5, Dph6, Dpm1, Dpp3, Dpp4, Dpp8, Dpp9, Dpy19l1, Dpy19l4, Dpyd, Dpysl2, Dr1, Dram1, Dram2, Drd1, Drp2, Dsc2,
Dse, Dsg2, Dsn1, Dsp, Dst, Dtd1, Dtd2, Dtx3l, Dtx4, Dus1l, Dus2, Dus3l, Dusp1, Dusp11, Dusp18, Dusp22, Dusp3, Dusp4, Dusp5, Dusp6, Dusp7, Dusp8, Dusp9, Dvl1, Dvl3,
Dym, Dync1li1, Dync2h1, Dync2i1, Dynlt2b, Dyrk1a, Dyrk1b, Dyrk2, Dyrk3, Dysf, Dzip1, E130308A19Rik, E2f2, E2f5, E2f6, E2f7, E2f8, Eaf1, Ebag9, Ebf3, Ebna1bp2, Ebpl, Ecd, Echdc1, Eci2,
Ecpas, Edem1, Edem2, Edem3, Edil3, Edn1, Ednra, Ednrb, Edrf1, Eed, Eef1a2, Eef1akmt2, Eef1akmt4, Eef1e1, Eef2k, Eefsec, Eeig1, Eepd1, Efcab14, Efhd2, Efl1, Egfr, Egln1, Egln3, Egr2,
Egr3, Ehbp1, Ehbp1l1, Ehhadh, Ehmt1, Eif1ax, Eif2ak1, Eif2ak3, Eif2b1, Eif2b2, Eif2b3, Eif2b4, Eif2s3y, Eif4e, Eif4e2, Eif4e3, Eif4g3, Eif5b, Eipr1, Elavl1, Elf1, Elf2, Elf4, Elk4, Ell,
Ell2, Elmod1, Elmod2, Elmod3, Elovl2, Elovl7, Elp1, Emb, Emc1, Emc9, Emg1, Emsy, En2, Enah, Enc1, Endod1, Endog, Eng, Enkd1, Eno2, Enox2, Enpp1, Enpp3, Enpp4, Enpp5,
Entpd1, Entpd5, Entpd6, Entpd7, Eogt, Eola1, Eomes, Ep300, Ep400, Epas1, Epb41, Epb41l1, Epb41l4b, Epb41l5, Epb42, Epc1, Epc2, Epcip, Epdr1, Epha4, Epha5, Epha7, Ephx2, Epm2a, Epm2aip1,
Eppk1, Eps15, Eral1, Erap1, Erbb2, Erbb4, Erc1, Ercc6, Ercc6l2, Ereg, Erf, Erg28, Ergic2, Eri1, Erich1, Erlin2, Ermp1, Erp29, Esam, Esco2, Esf1, Espl1, Esr1, Esrra, Etaa1,
Etfb, Etfbkmt, Etfbl, Etfdh, Ethe1, Etnk1, Etnk2, Etnppl, Ets1, Etv3, Etv6, Evi2, Evi2a, Evi5, Evi5l, Exo1, Exoc1, Exoc2, Exoc4, Exoc5, Exoc6, Exoc6b, Exoc8, Exosc3, Exosc4,
Exosc5, Ext1, Extl2, Extl3, Eya3, Eya4, Ezh1, Ezr, F11r, F2, F2rl1, F2rl2, F5, Faah, Fabp1, Fadd, Faf1, Fah, Fahd1, Faim, Fam117a, Fam117b, Fam120b, Fam120c, Fam131a,
Fam131b, Fam133b, Fam135a, Fam135b, Fam13c, Fam149b, Fam161b, Fam168a, Fam171a2, Fam174a, Fam193a, Fam199x, Fam20a, Fam20c, Fam221a, Fam222b, Fam234b, Fam43a, Fam53a, Fam76a, Fam76b, Fam78a, Fam8a1, Fam98a, Fancb,
Fancc, Fanci, Far1, Farp2, Fars2, Farsb, Fasl, Fastk, Fastkd2, Fat1, Fat2, Fbh1, Fbp1, Fbrs, Fbrsl1, Fbxl17, Fbxl2, Fbxl20, Fbxl3, Fbxl4, Fbxl8, Fbxl9, Fbxo10, Fbxo21, Fbxo22,
Fbxo25, Fbxo28, Fbxo3, Fbxo30, Fbxo32, Fbxo33, Fbxo34, Fbxo4, Fbxo40, Fbxo42, Fbxo45, Fbxo5, Fbxo8, Fbxo9, Fbxw2, Fbxw7, Fcgr1, Fcho2, Fchsd2, Fech, Fem1a, Fem1b, Fer, Fermt3, Fetub,
Fez2, Fga, Fgd4, Fgd5, Fgd6, Fgf1, Fgf13, Fgf2, Fgf6, Fgfr1op2, Fgfr3, Fgfrl1, Fgg, Fggy, Fh1, Fhip1a, Fhip1b, Fhip2a, Fhip2b, Fhl1, Ficd, Fig4, Fign, Filip1, Fitm2,
Fiz1, Fjx1, Fkbp11, Fkbp14, Fkbp15, Fkbp1b, Fkbp3, Fkrp, Fktn, Fli1, Flrt2, Flrt3, Flt1, Flt4, Flvcr2, Fmn1, Fmnl1, Fmnl2, Fmo1, Fmo2, Fmo3, Fmo5, Fn3krp, Fnbp1, Fnbp1l,
Fndc1, Fndc10, Fndc3a, Fndc5, Fnip1, Fnip2, Fntb, Focad, Fos, Fosb, Fosl1, Foxd1, Foxf2, Foxj2, Foxj3, Foxk1, Foxn2, Foxn3, Foxo1, Foxo4, Foxp1, Foxq1, Fpgs, Fpgt, Frat2,
Frem2, Frmd4b, Frmd5, Frmd8, Frmpd1, Frrs1, Frs2, Fry, Fryl, Fsaf1, Fsd1l, Fst, Fstl4, Ftcd, Ftsj1, Fuca1, Fuca2, Fuom, Furin, Fxyd1, Fxyd5, Fyb1, Fyco1, Fyttd1, Fzd3,
Fzd5, Fzd6, Fzd7, Fzd8, G0s2, G2e3, G6pc1, G6pc3, Gab1, Gab2, Gabbr1, Gabbr2, Gabpa, Gabpb1, Gabpb2, Gal3st3, Galc, Galk2, Galm, Galnt10, Galnt12, Galnt15, Galnt18, Galnt2, Galnt3,
Galnt6, Galnt7, Gamt, Gan, Ganc, Gapvd1, Garem1, Garin3, Garre1, Gas2l3, Gas7, Gask1a, Gask1b, Gata3, Gata4, Gata6, Gatad2b, Gatb, Gatd1, Gatd3a, Gatm, Gbe1, Gbp2b, Gbp4, Gbp5,
Gbp7, Gbp8, Gc, Gca, Gcc1, Gcc2, Gcfc2, Gch1, Gclc, Gcn1, Gcnt1, Gcnt2, Gcnt4, Gdap2, Gdf11, Gemin5, Gen1, Get1, Gfi1, Gfm2, Gfod1, Gfpt2, Gfra1, Gga2, Gga3,
Ggact, Ggcx, Ggt6, Ggt7, Ggta1, Gid4, Gigyf2, Gimap1, Gimap3, Gimap5, Gimap7, Gimap8, Ginm1, Git2, Gjb1, Gjb3, Gk, Gla, Glcci1, Glce, Gldc, Gle1, Glipr1, Glmn, Glod4,
Glrx, Glrx5, Gls2, Glt8d1, Gltpd2, Glul, Glyat, Glyctk, Gm12185, Gm20390, Gm20425, Gm20517, Gm20547, Gm20604, Gm20695, Gm20716, Gm21969, Gm21981, Gm21988, Gm21992, Gm27029, Gm28035, Gm28043, Gm28305, Gm28635,
Gm37240, Gm38431, Gm42420, Gm44502, Gm45713, Gm45837, Gm4787, Gm49027, Gm49320, Gm49336, Gm49339, Gm49356, Gm49388, Gm49394, Gm49405, Gm50387, Gm52968, Gm6993, Gmds, Gmeb1, Gmeb2, Gmip, Gmpr, Gmpr2, Gna13,
Gnao1, Gnaq, Gnb4, Gnb5, Gne, Gnl3l, Gnpda2, Gnpnat1, Gnptab, Golga1, Golga3, Golga4, Golga5, Golgb1, Golim4, Golm2, Golph3l, Gon4l, Gopc, Gorab, Gosr1, Gpalpp1, Gpam, Gpatch11, Gpatch2,
Gpatch2l, Gpcpd1, Gpd1l, Gpd2, Gphr, Gpkow, Gpm6a, Gpm6b, Gpn3, Gpnmb, Gpr107, Gpr132, Gpr146, Gpr157, Gpr171, Gpr174, Gpr18, Gpr183, Gpr19, Gpr34, Gpr63, Gpr68, Gprasp1, Gprin3, Gpsm1,
Gpt, Gramd1c, Gramd2b, Gramd4, Grap2, Grb14, Grcc10, Greb1l, Grhpr, Gria2, Gria3, Gria4, Grik3, Grin1, Grin2a, Gripap1, Grk2, Grk5, Grm5, Grpel1, Grtp1, Gse1, Gskip, Gss, Gsta3,
Gstcd, Gstk1, Gstm3, Gstm6, Gstm7, Gstp2, Gstt1, Gstt2, Gtf2a1, Gtf2b, Gtf2e1, Gtf2h1, Gtf2h2, Gtf2h3, Gtf2h4, Gtf2h5, Gtf3a, Gtf3c2, Gtf3c3, Gtf3c4, Gtf3c6, Gtpbp2, Gtpbp4, Gtse1, Gucd1,
Gucy1a1, Gucy1b1, Guf1, Gulo, Gulp1, Gxylt1, Gys1, Gys2, Gzf1, Gzma, Gzmb, H13, H1f2, H1f3, H1f4, H2-Aa, H2-M3, H2-Q7, H2aj, H2ax, H2bc11, H2bc8, H3c11, H3c14, H3c6,
H3c8, H4c8, H6pd, Habp4, Hacd3, Hacl1, Hadhb, Hagh, Hal, Hao1, Hapstr1, Harbi1, Hars2, Has2, Haspin, Haus1, Haus3, Haus6, Haus8, Hba-a1, Hbegf, Hc, Hccs, Hcfc2, Hcls1,
Hcn2, Hdac4, Hdac6, Hdac9, Hdgfl3, Hdhd2, Hdhd5, Heatr1, Heatr3, Heatr5a, Heatr5b, Heatr6, Heca, Hectd2, Heg1, Helb, Helz, Helz2, Hemk1, Herc1, Herc2, Herc4, Herpud2, Hes1, Hexim1,
Hey1, Heyl, Hfe, Hgd, Hgf, Hgsnat, Hhex, Hibch, Hif3a, Higd1a, Hinfp, Hint3, Hip1, Hip1r, Hipk1, Hipk2, Hipk3, Hira, Hivep1, Hivep2, Hivep3, Hjv, Hk2, Hlf, Hltf,
Hmbox1, Hmcn1, Hmg20a, Hmg20b, Hmgcs2, Hmgxb4, Hmmr, Hnf1b, Hnrnph3, Hnrnpll, Hnrnpr, Homer1, Hook3, Hoxa10, Hoxa7, Hoxa9, Hoxc11, Hp, Hpcal4, Hpd, Hpdl, Hpf1, Hpgd, Hpn, Hps1,
Hps3, Hps4, Hps5, Hpse, Hpx, Hr, Hrg, Hs2st1, Hs3st3b1, Hs6st1, Hsd11b1, Hsd17b11, Hsd17b13, Hsd17b7, Hsd3b3, Hsd3b7, Hsdl2, Hsf2, Hspa12b, Hspa13, Hspa2, Hspa4l, Hspb2, Hspb6, Hspb7,
Hspb8, Hsph1, Htatsf1, Hus1, Hvcn1, Hyal2, Hycc1, Hycc2, Hykk, Iars2, Iba57, Ibtk, Ica1, Icam4, Ice2, Icos, Id1, Id2, Id4, Ide, Idi1, Ids, Idua, Ier5, Iffo1,
Iffo2, Ifi203, Ifih1, Ifnar2, Ifngr2, Ifrd2, Ift140, Ift25, Ift46, Ift57, Ift70b, Igbp1, Igdcc4, Igf1, Igf1r, Igf2bp3, Igfbp1, Igip, Igsf23, Igsf9b, Ikbke, Ikbkg, Ikzf1, Ikzf2, Ikzf3,
Ikzf4, Ikzf5, Il10, Il10rb, Il12a, Il12rb2, Il13, Il13ra1, Il15ra, Il16, Il17ra, Il17rd, Il17re, Il1r1, Il1rap, Il21, Il21r, Il24, Il2ra, Il2rb, Il2rg, Il4ra, Il6ra, Il7r, Ilrun,
Impa2, Inafm2, Inca1, Ing2, Ing4, Ing5, Inhba, Inhbb, Inhca, Inip, Inmt, Ino80, Ino80b, Ino80c, Ino80d, Inpp1, Inpp4a, Inpp4b, Inpp5a, Inpp5b, Inpp5d, Inpp5e, Inpp5f, Inpp5k, Insig2,
Insr, Ints10, Ints12, Ints15, Ints2, Ints4, Ints6, Ints6l, Ints7, Ints8, Invs, Ip6k2, Ip6k3, Ipcef1, Ipmk, Ipo11, Ipo13, Ipo4, Ipp, Ippk, Iqcb1, Iqgap2, Iqgap3, Iqsec1, Irag2,
Irak2, Irak3, Irak4, Ireb2, Irf2, Irf2bpl, Irf4, Irf5, Irgq, Irs1, Irs2, Irx3, Isca1, Islr, Ist1, Isy1, Itch, Itfg1, Itga1, Itga4, Itga6, Itga7, Itgal, Itgb2, Itgb3,
Itgb6, Itgb8, Itih1, Itih2, Itih3, Itih4, Itk, Itm2a, Itpk1, Itpr1, Itpr3, Itprid2, Itprip, Itpripl2, Itsn1, Itsn2, Ivd, Izumo1r, Jade1, Jade2, Jade3, Jag1, Jagn1, Jak2, Jakmip1,
Jam2, Jarid2, Jazf1, Jcad, Jchain, Jmjd1c, Jmy, Jph1, Jph2, Jph4, Jrkl, Jun, Kalrn, Kank3, Kansl1, Kansl1l, Kansl3, Kantr, Kat14, Kat2b, Kat5, Kat6a, Kat6b, Kat8, Katnal1,
Katnbl1, Katnip, Kbtbd11, Kbtbd12, Kbtbd2, Kbtbd4, Kbtbd7, Kbtbd8, Kcmf1, Kcnb1, Kcnc1, Kcnd2, Kcng2, Kcnj10, Kcnj12, Kcnj2, Kcnk3, Kcnk6, Kcnk9, Kcnma1, Kcnn3, Kcnn4, Kctd1, Kctd11, Kctd12,
Kctd12b, Kctd18, Kctd6, Kctd9, Kdm1b, Kdm2b, Kdm3a, Kdm4b, Kdm4c, Kdm5a, Kdm5b, Kdr, Kdsr, Keap1, Khdc4, Khk, Khnyn, Kidins220, Kif13a, Kif14, Kif15, Kif16b, Kif18a, Kif1a, Kif1b,
Kif21a, Kif22, Kif26b, Kif27, Kif2a, Kif3a, Kif3b, Kif4, Kif5a, Kif5c, Kif7, Kifap3, Kifbp, Klb, Klc1, Klf10, Klf11, Klf12, Klf13, Klf15, Klf2, Klf4, Klf5, Klf7, Klhdc10,
Klhl12, Klhl15, Klhl18, Klhl2, Klhl20, Klhl21, Klhl24, Klhl28, Klhl3, Klhl30, Klhl31, Klhl38, Klhl41, Klhl42, Klhl5, Klhl6, Klhl7, Klhl8, Klhl9, Klk10, Kmo, Kmt2a, Kmt2b, Kmt2c, Kmt2d,
Kmt2e, Kmt5b, Kmt5c, Kng1, Kng2, Knl1, Knop1, Knstrn, Kntc1, Kpna1, Kpna3, Kpna4, Krabd3, Kras, Kremen1, Kri1, Krit1, Krt17, Ksr1, Kti12, Ktn1, Kyat1, Kyat3, Kynu, L1cam,
L2hgdh, L3mbtl3, Lactb2, Lad1, Lag3, Lair1, Lama2, Lama5, Lamtor3, Lancl1, Lancl2, Lancl3, Laptm5, Larp1b, Larp4b, Las1l, Lat, Lats1, Lats2, Lax1, Lbr, Lca5, Lck, Lclat1, Lcmt1,
Lcmt2, Lcor, Lcorl, Lcp1, Lcp2, Ldah, Ldb2, Ldb3, Ldhd, Ldlrad3, Ldlrap1, Lef1, Lekr1, Lemd1, Lemd3, Leng1, Leng8, Leo1, Leprotl1, Letm1, Lfng, Lgals7, Lgalsl, Lgi2, Lgi3,
Lgr4, Lhfpl2, Lias, Lif, Lifr, Lig3, Lilrb4b, Limch1, Limk1, Limk2, Lims2, Lin52, Lin54, Lin7c, Lins1, Lipt1, Llgl2, Lmbr1l, Lmbrd1, Lmbrd2, Lmo7, Lmod3, Lnpep, Lnpk, Lnx2,
Lonp2, Lonrf1, Lonrf3, Lpar3, Lpar4, Lpar6, Lpcat1, Lpgat1, Lpin1, Lpin2, Lpl, Lpp, Lpxn, Lratd2, Lrba, Lrch2, Lrch3, Lrch4, Lrif1, Lrig2, Lrig3, Lrp12, Lrp4, Lrp5, Lrpap1,
Lrrc1, Lrrc14, Lrrc14b, Lrrc2, Lrrc28, Lrrc32, Lrrc40, Lrrc4c, Lrrc8a, Lrrc8b, Lrrc8c, Lrrc8d, Lrrk2, Lrrn2, Lrrn3, Lrrtm2, Lsg1, Lsm11, Lsm14b, Lsm3, Lsm8, Lsmem1, Lsmem2, Lsr, Lss,
Ltb, Ltbp2, Ltbp4, Ltn1, LTO1, Luc7l, Luc7l3, Lurap1l, Luzp1, Ly75, Lypd6, Lyrm9, Lyset, Lysmd3, Lyst, Macir, Maco1, Macroh2a1, Mad2l1, Madd, Maf, Mafa, Maff, Mafg, Mafk,
Magi1, Magi3, Magt1, Maip1, Mal2, Malsu1, Malt1, Maml1, Maml2, Maml3, Man1a, Man1a2, Man2a2, Man2c1, Manea, Map10, Map1a, Map1b, Map1s, Map2, Map2k4, Map2k7, Map3k1, Map3k12, Map3k13,
Map3k14, Map3k2, Map3k20, Map3k4, Map3k5, Map3k8, Map4k2, Map4k3, Map4k5, Map7, Map9, Mapda, Mapk1ip1l, Mapk8, Mapk8ip2, Mapk8ip3, Mapk9, Mapkapk5, Mapkbp1, Mapre3, Marc2, Marchf2, Marchf5, Marchf6, Marchf7,
Marchf8, Marf1, Mark2, Mark3, Mars1, Masp2, Mast3, Mastl, Mat1a, Mau2, Mavs, Mbd1, Mbd4, Mbd5, Mbd6, Mbl1, Mblac2, Mbnl3, Mboat2, Mboat7, Mbp, Mbtd1, Mbtps2, Mcam, Mcc,
Mccc1, Mccc2, Mcf2l, Mcm10, Mcm9, Mcmbp, Mcph1, Mctp1, Mctp2, Mcub, Mdfic, Mdga2, Mdm4, Mdn1, Mdp1, Me2, Me3, Meaf6, Meak7, Mecp2, Med12l, Med13, Med13l, Med14, Med16
